Pathway figure: TGFB signaling pathway and its role in tumor immune microenvironment
Paper: Blocking TGF-β Signaling To Enhance The Efficacy Of Immune Checkpoint Inhibitor. Xianguang Bai, et al. Onco Targets Ther. 2019;12:9527-9538. PMC6857659, Figure 1
Text mining of the figure suggests these Homo sapiens genes: CCL22, CD8A, CD8B, MYC, FASLG, FOXP3, ID1, IDO1, IL2, MAPK1, MAPK14, MAPK3, MAPK8, MAPK11, MAPK9, MAPK10, MAPK13, MAPK12, MYD88, NFKB1, KLRK1, NCR3, CDKN1A, SMAD5, SMAD6, SMAD9, SMAD7, SMAD1, SMAD2, SMAD3, SMAD4, TBX21, TGFB1, TGFB2, TGFB3, TGFBR2

Caption: TGF-β signaling pathway and its role in tumor immune microenvironment. TGF-β signal is transduced by TGF-β receptor complex which consists of TGF-βI receptors and TGF-βII receptors (TGF-βRI and TGF-βRII). Firstly, extracellular TGF-β binds to TGF-βRII homodimer which further complex with TGF-βRI homodimer. Following TGF-β engagement, TGF-βRII homodimer phosphorylates the intracellular domain of TGF-βRI. The engagement of TGF-β receptor complex recruits receptor Smad (R-Smad) molecules Smad2 and 3 to the intracellular domain of TGF-βRI. Subsequently, Smad2 and 3 are phosphorylated which then form a trimeric complex with Smad4. The trimeric Smad complex could translocate to nuclear and regulate gene expression. Besides, phosphorylated Smad2 and 3 could also form a trimeric complex with TIF1γ to regulate the expression of targeting genes. Apart from classic Smad pathway, TGF-β signal could also be transduced by some Smad-independent pathways such as PI3K, MAPK, and Rho GTPase pathways. TGF-β signaling pathway has a substantial influence on various immune cells including downregulating the cytotoxicity of effector T cells and NKs, promoting the apoptosis of effector T cells, inducing the differentiation towards Tregs, hampering the antigens presentation of DCs.Abbreviations: NK, natural killer cell; CAF, cancer-associated fibroblast; MHC, major histocompatibility complex; IDO, indoleamine-2, 3-dioxygenase; Id1, inhibitor of differentiation 1; Treg, regulatory T cell.
